Class: protein

Ligands:
1. litifilimab (antibody, binding; human; PMID 30645203)

Target: C-type lectin domain family 4 member C
Family: C-type lectin-like receptors (CLRs)
Genes: human CLEC4C; mouse Clec4b1; rat Clec4b2